Candidate Homo sapiens genes, from OCR of the figure and alias matching: CDH1, ACSL4, FADS1, FADS2, LOX, POR

Caption: This figure illustrates the central mechanism underlying ACSL4-driven lipid peroxidation in RTECs during stone-induced iron-related cell death. CaOx crystals inhibit the Hippo-YAP pathway, activating the YAP-TEAD complex, which upregulates ACSL4 expression and promotes esterification of PUFAs to membrane phospholipids (PUFA-PL). The PPARα-FADS1/2 axis and the PEBP1/15-LOX pathway collectively promote phospholipid peroxidation (PLOOH) accumulation through lipid metabolic reprogramming and nonclassical lipid peroxidation pathways, respectively. Melatonin inhibits lipid synthesis by activating AMPK-PINK1/Parkin-mediated mitochondrial autophagy, resulting in protective effects. This network analysis revealed ACSL4 as a hub integrating multiple lipid metabolic pathways, ultimately leading to the disruption of membrane integrity and iron-related cell death. Created with BioRender.com
Paper: The potential functions of ferroptosis on urinary stones: mechanisms and therapeutic implications. Yue Ran, et al. Front Physiol. 2025;16(NA). PMC12405176, F3
Pathway figure: This figure illustrates the central mechanism underlying ACSL4-driven lipid peroxidation in RTECs during stone-induced iron-related cell death
